min (ZFIN:ZDB-GENE-070117-1554)
Organism: Danio rerio
Type: Gene Ontology causal activity model

Annotated activities:
- ZDB-GENE-070117-1554 acts causally upstream of or within regulation of endothelial cell differentiation [mutant phenotype: PMID 17531218]
- ZDB-GENE-070117-1554 acts causally upstream of or within hemopoiesis [mutant phenotype: PMID 17531218]
- ZDB-GENE-070117-1554 acts causally upstream of or within blood vessel morphogenesis [mutant phenotype: PMID 17531218]